Causal activity model. Organism: Danio rerio.

1. activity of pomt1 [PMID 38272461]
   is causally upstream of or within protein O-linked glycosylation via mannose [PMID 38272461]
2. activity of pomt1 [PMID 38272461]
   is causally upstream of or within regulation of eye photoreceptor cell development [PMID 38272461]
3. activity of pomt1 [PMID 38272461]
   is causally upstream of or within regulation of skeletal muscle fiber development [PMID 38272461]

Gene products: pomt1

Model: Regulation of skeletal muscle fiber development enabled by pomt1 Drer